Organisms with evidence: Homo sapiens
Source: MetaCyc
The source copy stores no step order; order and directions below are inferred from shared metabolites.

Reactions in order:
1. anandamide + oxygen => (15S)-hydroperoxyanandamide (EC 1.13.11.33)
   enzyme: anandamide (15S)-lipoxygenase [Homo sapiens], encoded by ALOX15 (P16050); located in plasma membrane (sensu Animalia)
2. (15S)-hydroperoxyanandamide + a reduced unknown electron carrier => (15S)-hydroxyanandamide + H2O + an oxidized unknown electron carrier (spontaneous)
3. anandamide + oxygen => (5S)-5-hydroperoxyanandamide (EC 1.13.11.34)
   enzyme: anandamide 5-lipoxygenase [Homo sapiens], encoded by ALOX5 (P09917)
4. (5S)-5-hydroperoxyanandamide + a reduced unknown electron carrier => (5S)-5-hydroxyanandamide + H2O + an oxidized unknown electron carrier (spontaneous)
5. anandamide + oxygen => (12S)-hydroperoxyandamide (EC 1.13.11.31)
   enzyme: anandamide 12-lipoxygenase [Homo sapiens], encoded by ALOX12 (P18054)
6. (12S)-hydroperoxyandamide + a reduced unknown electron carrier => (12S)-hydroxyandamide + H2O + an oxidized unknown electron carrier (spontaneous)

Genes (3): ALOX15, ALOX5, ALOX12

This is the pathway anandamide lipoxygenation

Identifier: PWY-8056
Pathway class: Fatty Acid and Lipid Degradation
Expected taxonomic range: Metazoa
